Identification of hub genes related to silicone-induced immune response in rats
Identification of hub genes related to silicone-induced immune response in rats. Xiaolu Huang, et al. Oncotarget. 2017 Nov 21;8(59):99772-99783. PMC5725130, F3

Top: SLE signaling pathway; bottom: TLR signaling pathway. Red stars indicate the significantly expressed genes in the pathways.

Possible Homo sapiens genes, matched automatically to the figure's text: C3, CS, BCR, APC, RAC1, TOLLIP, IL19, FADD, IL6, TIRAP, LBP, CD14, TAB2, CD40, TOE1, CTSK, TLR9, KEL
Possible Mus musculus genes, matched automatically to the figure's text: Cle, H3, cla, C3, Bel, Cs, Bcr, tor, tu, Apc, Rac1, Tollip, Il19, Fadd, Il6, Tirap, Lbp, Cd14, Tab2, Ad, Cd40, Toe1, Traf6, Ctsk, Tlr9, Kel
